Organism: Mus musculus

Ligands in cell-cell communication lists:
- Dhh (Desert hedgehog protein): listed by CellChatDB v2, LIANA mouse consensus; HH signalling; secreted signaling; KEGG: mmu04340; PMID 25701396
- Ihh (Indian hedgehog protein): listed by CellChatDB v2, LIANA mouse consensus; HH signalling; secreted signaling; KEGG: mmu04340; PMID 25701396
- Shh (Sonic hedgehog protein): listed by CellChatDB v2, LIANA mouse consensus; HH signalling; secreted signaling; KEGG: mmu04340; PMID 25701396

Receptor: Ptch1+Smo